Irgm1 (MGI:MGI:107567)
Organism: Mus musculus
Type: Gene Ontology causal activity model

Annotated activities:
- Irgm1 acts causally upstream of or within cellular response to type II interferon [PMID 19144319]
- Irgm1 acts causally upstream of or within response to bacterium [PMID 23012479]
- Irgm1 acts causally upstream of or within defense response [PMID 11457893]
Other statements:
- Irgm1 (located in endoplasmic reticulum) [PMID 11457893]
- Irgm1 (located in phagocytic vesicle) [PMID 19144319]